Text mining of the figure suggests these Homo sapiens genes: GSK3B, RHOA, CTNNB1, APC

Caption: Three Wnt-dependent pathways have been categorized: canonical Wnt/β-catenin and non-canonical Wnt/PCP as well as Wnt/Ca2+ pathways. Canonical Wnt/β-catenin pathway: In cells, with an inactive state of canonical Wnt signaling, cytosolic β-catenin is targeted to proteolytic degradation through phosphorylation by the APC–Axin–GSK3β complex and further ubiquitination through action of βTrCP-dependent E3 ubiquitin ligase complex. On stimulation by Wnt ligands through binding to Fzd receptors and its co-receptor Lrp, Fzd recruits and phosphorates Dsh, and inhibits APC–Axin–GSK3β complex formation by the recruitment and inhibition of GSK3β. Consequently, β-catenin can accumulate in the cytoplasm and enter the nucleus, activating transcription of target genes through association with the Lef1/Tcf transcription factor family. Non-canonical Wnt/Ca2+pathway: Interaction of Wnt ligands with Fzd receptors can lead to an increase in intracellular calcium level, through possibly the activation of phospholipase C (PLC). Intracellular calcium will subsequently activate Ca2+/calmodulin-dependent protein kinase II (CAMKII) and protein kinase C (PKC) in cells, as well as the transcription factor NFAT. This pathway is particularly important for convergent-extension movements during gastrulation. Additionally, Fzd receptors can also activate JNK, promoting expression of specific genes through activation of AP-1. Non-canonical Wnt/PCP pathway: This pathway is characterized by an asymmetric distribution of Fzd and related receptors, resulting in the polarization of the cell. Also, Wnt-signaling activates Cdc42, RhoA, and Rac1 leading to cytoskeleton rearrangement. Rac1 can also activate JNK, activating specific gene transcription through modulation of the AP-1 protein complex.
Paper: A review of crosstalk between MAPK and Wnt signals and its impact on cartilage regeneration. Ying Zhang, et al. Cell Tissue Res. ;358(3):633-649. PMC4234693, F2
Pathway figure: Three Wnt-dependent pathways have been categorized: canonical Wnt/Beta-catenin and non-canonical Wnt/PCP as well as Wnt/Ca2+ pathways
